EC 3.3.2.10: soluble epoxide hydrolase (BRENDA) (part 25 of 26)

Application (continued):
- medicine (kinetic analysis of the effects of human enzyme polymorphisms on the N-terminal phosphatase activity of soluble epoxide hydrolase activity); Homo sapiens [Enayetallah 2006a]
- medicine (mice with targeted disruption of the Ephx2 gene coding for soluble epoxide hydrolase have normal heart anatomy and basal contractile function, but have higher fatty acid epoxide:diol ratios in plasma and cardiomyocytes cell culture media. The heart have improved recovery of left ventricular developed pressure and less infarction after 20 min ischemia, compared with wild-type. Perfusion with 14,15-epoxyeicosa-5(Z)-enoic acid before ischemia abolishes this cardioprotective phenotype. Enzyme null mice exhibit increased cardiac expression of glycogen synthase kinase-3beta phosphoprotein after ischemia); Mus musculus [Seubert 2006]
- medicine (modulation of the vascular response mediated through adenosine A2A receptor using aortas from mice fed a 4% NaCl high salt or 0.45% NaCl low salt diet for 4-5 weeks. Compared with NS, HS vessels show increased CYP2J2 and A2A adenosine receptor expression but decreased sEH, CYP4A, and A1 adenosine receptor expression. Data suggest that in mice fed low salt containing diet, upregulation of arterial A1 receptor causes vasoconstriction via increased sEH and CYP4A proteins. In mice fed high salt-containing diet, upregulation of A2A receptor protein triggers vascular relaxation through ATP-sensitive channels via upregulation of CYP2J2 enzyme); Mus musculus [Nayeem 2010]
- medicine (relative expression of sEH is lower at both the mRNAand protein levels in HepG2 cells than in other cells with the same amount of total RNA or protein loaded. Transcription factor SP-1 is involved in the decrease in the transcription of sEH as a result of DNA methylation in HepG2 cells, which might contribute to epigenetic mechanism-induced carcinogenesis in hepatocytes); Homo sapiens [Zhang 2010]
- medicine (sEH enzyme gains considerable attention as a therapeutic target for cardiovascular diseases); Homo sapiens [Qiu 2011]
- medicine (sEH inhibitors may be useful in the treatment of patients with atherosclerotic cardiovascular disease); Mus musculus, Homo sapiens [Ulu 2008]
- medicine (sEH is a potential therapeutic target in the treatment of ischemic stroke); Rattus norvegicus [Iliff 2009]
- medicine (sEH is a potential therapeutic target in the treatment of ischemic stroke. Treatment of acute ischemic stroke with sEH inhibition, overview); Homo sapiens [Iliff 2009]
- medicine (sEH is a target for the treatment of hypertension and vascular inflammation); Homo sapiens [Xie 2009]
- medicine (sEH is a target for the treatment of hypertension, inflammatory diseases, pain, diabetes, and stroke); Homo sapiens, Mus musculus [Decker 2009]
- medicine (sEH is a therapeutic target against acute nephrotoxicity); Mus musculus [Parrish 2009]
- medicine (sEH is synthesized in adipocytes and expression levels increase upon differentiation of 3T3-L1 preadipocytes. Although normalized sEH mRNA and protein levels do not differ in the fat pads from mice receiving a regular or a high-fat diet, total adipose sEH activity is higher in the obese mice. Peroxisome proliferator-activated receptor gamma agonists increase the expression of sEH in mature 3T3-L1 adipocytes in vitro and in adipose tissue in vivo); Mus musculus [De Taeye 2010]
- medicine (semi-quantitative evaluation of staining intensity of soluble epoxide hydrolase and several cytochromes in different malignant tissues. Soluble epoxide hydrolase expression in renal and hepatic malignant neoplasms and surrounding non-malignant tissues is significantly decreased, whereas expression is increased in seminoma); Homo sapiens [Enayetallah 2006c]
- medicine (since the metabolism of EETs by sEH reduces or eliminates their bioactivity, inhibition of sEH has become a therapeutic strategy for hypertension and inflammation); Mus musculus [Bianco 2009]
- medicine (soluble epoxide hydrolase inhibition and gene deletion are protective against myocardial ischemia-reperfusion injury in vivo and reduce the infarct size); Mus musculus [Motoki 2008]
- medicine (soluble epoxide hydrolase is a susceptibility factor for heart failure); Rattus norvegicus [Monti 2008]
- medicine (soluble epoxide hydrolase is a susceptibility factor for heart failure, EPHX2 mRNA expression is down-regulated in individuals with heart failure); Homo sapiens [Monti 2008]
- medicine (soluble epoxide hydrolase plays an essential role in angiotensin II-induced cardiac hypertrophy); Mus musculus, Rattus norvegicus [Ai 2009]
- medicine (study on the mechanism behind adenosine-induced vascular response in high salt-fed eNOS+/+ and eNOS-/- mice. Compared to low salt diet, high salt diet increases CYP2J2 in eNOS+/+ and eNOS-/- mice, but decreases sEH in eNOS+/+ and eNOS-/- animals. Similarly, CYP4A decreases in high salt-fed-eNOS+/+ and -eNOS-/- animals. Data suggest that low salt diet causes reduced-vasodilation in both eNOS+/+ and eNOS-/- background via sEH and CYP4A); Mus musculus [Nayeem 2011]
- medicine (the activity of sEH plays a significant role in determining the magnitude of acute hypoxic vasoconstriction); Mus musculus [Keserue 2008]
- medicine (the enzyme is a target for regulation of blood pressure, and inhibition of inflammation, atherosclerosis, kidney failure, and cancer progression); Homo sapiens [Morisseau 2005]
- medicine (the enzyme is a therapeutic target for control of blood pressure); Rattus norvegicus [Yu 2000]
- medicine (the enzyme is a therapeutic target in therapeutic intervention in renal hydrodynamic regulation and blood pressure control); Homo sapiens [Yu 2004]
- medicine (the presence of the rs1042032 variant allele (polymorphism of 3'-untranslated region A/G) in EPHX2 is associated with a protective role for allograft function); Homo sapiens [Lee 2008]
- medicine (treatment with soluble epoxide hydrolase inhibitors can reduce acute kidney injury); Mus musculus [Lee 2012]
- medicine (upregulation of the enzyme in proximal tubular cells in chronic proteinuric kidney diseases may mediate proteinuria-induced renal damage, while enzyme inhibition by increasing renal eicosanoid levels can prevent the progression of chronic proteinuric kidney diseases); Homo sapiens [Wang 2013]
- pharmacology (SEH inhibition might have a potential for flow-induced vascular remodeling and neointimal formation); Rattus norvegicus [Simpkins 2010]
- pharmacology (the enzyme is a key target in treatment of acute systemic hypotension); Mus musculus [Schmelzer 2005]
- pharmacology (the enzyme is a promising therapeutic strategy for cardiovascular disease); Homo sapiens [Imig 2009]
- pharmacology (the enzyme is a target for inhibition in therapy of disorders resulting from hypertension and vascular inflammation); Mus musculus, Homo sapiens [Jones 2005]
- pharmacology (the enzyme is a target for inhibitor design); Mus musculus, Homo sapiens, Rattus norvegicus [Morisseau 2005]
- synthesis (enantioselective hydrolysis of racemic styrene derivative via attack of the benzylic position results in formation of the correspponding (R)-diol with enantiomeric excess of up to 96% and more than 90% conversion); Caulobacter vibrioides [Hwang 2008]
- synthesis (highly enantioselective synthesis of chiral 1,2 diols from epoxides in ionic liquid [bmim][PF6] or [bmim][Tf2N] in presence of 10% water); Mus musculus [Chiappe 2007]
- synthesis (potential as biocatalyst for the preparation of enantiopure epoxides); Solanum tuberosum, Arabidopsis thaliana [Morisseau 2000]
- synthesis (the enantioselective enzyme is useful in production of chiral substances, e.g. production of (2R,3S)-ethyl 3-phenylglycidate with 95% enantiomeric excess and 26% yield in 12 h from 0.2% (w/v) of the racemat by whole cells of Pseudomonas sp. strain BZS21, maximal activity with dimethyl formamide as co-solvent); Pseudomonas sp. [Li 2003]
- synthesis (the enzyme is useful for enantioselective bio-organic synthesis of chiral substances); Aspergillus niger [Arand 1999]
- synthesis (the enzyme may be a good biocatalyst for the preparation of enantiopure epoxides or diols); Aspergillus niger [Morisseau 1999]

Names used:
- EC 3.3.2.3; Homo sapiens [Enayetallah 2006c]
- see also EC 3.1.3.76; Homo sapiens [Gomez 2004, Newman 2003, Srivastava 2004, Enayetallah 2006b]
- see also EC 3.3.2.6; Mus musculus [Haeggstroem 1986]
- the enzyme belongs to a family of enzymes which catalyze the hydrolysis of epoxyeicosatrienoic acids; Mus musculus [Marino 2009]
- the enzyme belongs to the alpha/beta-hydrolase fold family of proteins; Mus musculus, Homo sapiens, Rattus norvegicus [Morisseau 2005]
- the enzyme belongs to the family of C-X bond hydrolase enzymes; Rattus norvegicus [Lacourciere 1994]
- AnEH; Aspergillus niger [Zou 2000]
- BNSEH1; Brassica napus [Bellevik 2002a]
- CEH; Mus musculus, Homo sapiens [Dietze 1991, Dietze 1993a]
- Cterm-EH; Homo sapiens [Tran 2005]
- Cytosolic epoxide hydrolase; Cavia porcellus, Mus musculus, Rattus norvegicus, Homo sapiens [Ota 1980, Dietze 1991, Dietze 1993a, Dietze 1993b, Haeggstroem 1986]
- EC 3.1.3.76; Homo sapiens [Cronin 2008]
- EC 3.3.2.3; Homo sapiens [EnayetAllah 2008, Morisseau 2008]
- EET-metabolizing enzyme; Homo sapiens [Lee 2008]
- EH; Aspergillus niger [Arand 1999]
- EH3; Homo sapiens, Mus musculus [Yamanashi 2018]
- EPHX2; Homo sapiens, Mus musculus, Rattus norvegicus, Danio rerio [Decker 2009, Xie 2009, Gross 2009, Burdon 2008, Rawal 2009, Monti 2008, Zhang 2008, Ai 2009, Gschwendtner 2008, Lee 2008, Luria 2009, Manhiani 2009, Deng 2010, Woo 2012a, Lee 2017, Yamanashi 2018]
- EPHX3; Homo sapiens, Mus musculus [Yamanashi 2018]
- epoxide hydrolase 1; Arabidopsis thaliana [Bellevik 2002b]
- epoxide hydrolase 2; Homo sapiens [Burdon 2008]
- epoxide hydrolase-3; Homo sapiens, Mus musculus [Yamanashi 2018]
- epoxyeicosatrienonic acid-metabolizing enzyme; Homo sapiens [Lee 2008]
- EPXH1; Homo sapiens [Morisseau 2005]
- EPXH2; Homo sapiens [Newman 2003, Morisseau 2005, Newman 2005]
- EPXH2B; Mus musculus [Newman 2005]
- hepoxilin hydrolase; Mus musculus, Homo sapiens, Rattus norvegicus [Cronin 2011]
- hsEH; Homo sapiens [Abis 2019]
- mEH; Rattus norvegicus [Summerer 2002]
- PNSO hydrolase; Homo sapiens [Wang 1982]
- PsEH; Solanum tuberosum [Morisseau 2000]
- s-EH; Mus musculus [Zhang 2009a]
- SEH; Brassica napus, Homo sapiens, Rattus norvegicus, Mus musculus, Gallus gallus, Vicia sativa, Triticum aestivum, Spinacia oleracea, Zea mays, Solanum tuberosum, Nicotiana tabacum, Glycine max, Arabidopsis thaliana, Ricinus communis, Apium graveolens, Oryza sativa, Ananas comosus, Papio sp., Euphorbia lagascae, Citrus jambhiri, Malus pumila, Mammalia, Canis lupus familiaris, Bos taurus, Xenopus laevis, Danio rerio [Bellevik 2002a, Newman 2003, DuTeaux 2004, Yu 2004, Shin 2005, Jones 2005, Morisseau 2005, Morisseau 1998, Srivastava 2004, Lacourciere 1994, Yu 2000, Mullen 1999, Enayetallah 2006b, McElroy 2003, Harris 2006, Cronin 2003, Schmelzer 2005, Newman 2005, Gomez 2006, Draper 1999, Enayetallah 2006c, Motoki 2008, Decker 2009, Anandan 2009, Xie 2009]
- SEH; further papers [Liu 2009a, Parrish 2009, Olearczyk 2009, Gross 2009, Burdon 2008, Keserue 2008, Li 2008, Ulu 2008, Revermann 2009, Luo 2008, Rawal 2009, Fife 2008, Monti 2008, Morisseau 2008, Inceoglu 2008, Ai 2009, Gschwendtner 2008, Luria 2009, Merkel 2010, Simpkins 2010, Manhiani 2009, Revermann 2010a, Liu 2010, Oguro 2009a, Shen 2009a]

References:
[Ota 1980] Ota, K.; Hammock, B.D. Cytosolic and microsomal epoxide hydrolases: differential properties in mammalian liver (1980), Science, 207, 1479-1481.
[Wang 1982] Wang, P.; Meijer, J.; Guengerich, F.P. Purification of human liver cytosolic epoxide hydrolase and comparison to the microsomal enzyme (1982), Biochemistry, 21, 5769-5776.
[Morisseau 1999] Morisseau, C.; Archelas, A.; Guitton, C.; Faucher, D.; Furstoss, R.; Baratti, J.C. Purification and characterization of a highly enantioselective epoxide hydrolase from Aspergillus niger (1999), Eur. J. Biochem., 263, 386-395.
[Morisseau 2000] Morisseau, C.; Beetham, J.K.; Pinot, F.; Debernard, S.; Newman, J.W.; Hammock, B.D. Cress and potato soluble epoxide hydrolases: purification, biochemical characterization, and comparison to mammalian enzymes (2000), Arch. Biochem. Biophys., 378, 321-332.
[Summerer 2002] Summerer, S.; Hanano, A.; Utsumi, S.; Arand, M.; Schuber, F.; Blee, E. Stereochemical features of the hydrolysis of 9,10-epoxystearic acid catalysed by plant and mammalian epoxide hydrolases (2002), Biochem. J., 366, 471-480.
[Gomez 2004] Gomez, G.A.; Morisseau, C.; Hammock, B.D.; Christianson, D.W. Structure of human epoxide hydrolase reveals mechanistic inferences on bifunctional catalysis in epoxide and phosphate ester hydrolysis (2004), Biochemistry, 43, 4716-4723.
[Li 2003] Li, C.; Liu, Q.; Song, X.; Ding, D.; Ji, A.; Qu, Y. Epoxide hydrolase-catalyzed resolution of ethyl 3-phenylglycidate using whole cells of Pseudomonas sp (2003), Biotechnol. Lett., 25, 2113-2116.
[Bellevik 2002a] Bellevik, S.; Zhang, J.; Meijer, J. Brassica napus soluble epoxide hydrolase (BNSEH1) (2002), Eur. J. Biochem., 269, 5295-5302.
[Newman 2003] Newman, J.W.; Morisseau, C.; Harris, T.R.; Hammock, B.D. The soluble epoxide hydrolase encoded by EPXH2 is a bifunctional enzyme with novel lipid phosphate phosphatase activity (2003), Proc. Natl. Acad. Sci. USA, 100, 1558-1563.
[Bellevik 2002b] Bellevik, S.; Summerer, S.; Meijer, J. Overexpression of Arabidopsis thaliana soluble epoxide hydrolase 1 in Pichia pastoris and characterisation of the recombinant enzyme (2002), Protein Expr. Purif., 26, 65-70.
[Zou 2000] Zou, J.; Hallberg, B.M.; Bergfors, T.; Oesch, F.; Arand, M.; Mowbray, S.L.; Jones, T.A. Structure of Aspergillus niger epoxide hydrolase at 1.8 A resolution: implications for the structure and function of the mammalian microsomal class of epoxide hydrolases (2000), Structure Fold. Des., 8, 111-122.
[DuTeaux 2004] DuTeaux, S.B.; Newman, J.W.; Morisseau, C.; Fairbairn, E.A.; Jelks, K.; Hammock, B.D.; Miller, M.G. Epoxide hydrolases in the rat epididymis: possible roles in xenobiotic and endogenous fatty acid metabolism (2004), Toxicol. Sci., 78, 187-195.
[Yu 2004] Yu, Z.; Davis, B.B.; Morisseau, C.; Hammock, B.D.; Olson, J.L.; Kroetz, D.L.; Weiss, R.H. Vascular localization of soluble epoxide hydrolase in the human kidney (2004), Am. J. Physiol., 286, F720-726.
[Shin 2005] Shin, J.H.; Engidawork, E.; Delabar, J.M.; Lubec, G. Identification and characterization of soluble epoxide hydrolase in mouse brain by a robust protein biocehmical method (2005), Amino Acids, 28, 63-69.
[Jones 2005] Jones, P.D.; Wolf, N.M.; Morisseau, C.; Whetstone, P.; Hock, B.; Hammock, B.D. Fluorescent substrates for soluble epoxide hydrolase and application to inhibition studies (2005), Anal. Biochem., 343, 66-75.
[Morisseau 2005] Morisseau, C.; Hammock, B.D. Epoxide hydrolases: mechanisms, inhibitor designs, and biological roles (2005), Annu. Rev. Pharmacol. Toxicol., 45, 311-333.
[Morisseau 1998] Morisseau, C.; Du, G.; Newman, J.W.; Hammock, B.D. Mechanism of mammalian soluble epoxide hydrolase inhibition by chalcone oxide derivatives (1998), Arch. Biochem. Biophys., 356, 214-228.
[Srivastava 2004] Srivastava, P.K.; Sharma, V.K.; Kalonia, D.S.; Grant, D.F. Polymorphisms in human soluble epoxide hydrolase: effects on enzyme activity, enzyme stability, and quarternary structure (2004), Arch. Biochem. Biophys., 427, 164-169.
[Enayetallah 2006a] Enayetallah, A.E.; Grant, D.F. Effects of human soluble epoxide hydrolase polymorphisms on isoprenoid phosphate hydrolysis (2006), Biochem. Biophys. Res. Commun., 341, 254-260.
[Arand 1999] Arand, M.; Hemmer, H.; Duerk, H.; Barattis, J.; Archelas, A.; Furstoss, R. Cloning and molecular characterization of a soluble epoxide hydrolase from Aspergillus niger that is related to mammalian microsomal epoxide hydrolase (1999), Biochem. J., 344, 273-280.
[Dietze 1991] Dietze, E.C.; Kuwano, E.; Casa, J.; Hammock, B.D. Inhibition of cytosolic epoxide hydrolase by trans-3-phenylglycidols (1991), Biochem. Pharmacol., 42, 1163-1175.
[Tran 2005] Tran, K.L.; Aronov, P.A.; Tanaka, H.; Newman, J.W.; Hammock, B.D.; Morisseau, C. Lipid sulfates and sulfonates are allosteric competitive inhibitors of the N-terminal phosphatase activity of the mammalian soluble poxide hydrolase (2005), Biochemistry, 44, 12179-12187.
[Lacourciere 1994] Lacourciere, G.M.; Armstrong, R.N. Microsomal ans soluble epoxide hydrolases are members of the same family of C-X bond hydrolase enzymes (1994), Chem. Res. Toxicol., 7, 121-124.
[Yu 2000] Yu, Z.; Xu, F.; Huse, L.M.; Morisseau, C.; Draper, A.J.; Newman, J.W.; Parker, C.; Graham, L.; Engler, M.M.; Hammock, B.D.; Zeldin, D.C.; Kroetz, D.L. Soluble epoxide hydrolase regulates hydrolysis of vasoactive epoxyeicosatrienoic acids (2000), Circ. Res., 87, 992-998.
[Dietze 1993a] Dietze, E.C.; Stephens, J.; Magdalou, J.; Bender, D.M.; Moyer, M.; Fowler, B.; Hammock, B.D. Inhibition of human and murine cytosolic epoxide hydrolase by group-selective reagents (1993), Comp. Biochem. Physiol. B, 104, 299-308.
[Mullen 1999] Mullen, R.T.; Trelease, R.N.; Duerk, H.; Arand.M.; Hammock, B.D.; Oesch, F.; Grant, D.F. Differential subcellular localization of endogenous and transfected soluble epoxide hydrolase in mammalian cells: evidence for isozyme variants (1999), FEBS Lett., 445, 301-305.
[Dietze 1993b] Dietze, E.D.; Kuwano, E.; Hammock, B.D. The interaction of cytosolic epoxide hydrolase with chiral epoxides (1993), Int. J. Biochem., 25, 43-52.
[Haeggstroem 1986] Haeggstroem, J.; Meijer, J.; Radmark, O. Leukotriene A4. Enzymatic conversion into 5,6-dihydroxy-7,9,11,14-eicosatetraenoic acid by mouse liver cytosolic epoxide hydrolase (1986), J. Biol. Chem., 261, 6332-6337.
[Enayetallah 2006b] Enayetallah, A.E.; French, R.A.; Barber, M.; Grant, D.F. Cell-specific subcellular localization of soluble epoxide hydrolase in human tissues (2006), J. Histochem. Cytochem., 54, 329-335.
[McElroy 2003] McElroy, N.R.; Jurs, P.C. QSAR and classification of murine and human soluble epoxide hydrolase inhibition by urea-like compounds (2003), J. Med. Chem., 46, 1066-1080.
[Harris 2006] Harris, T.R.; Morisseau, C.; Walzem, R.L.; Ma, S.J.; Hammock, B.D. The cloning and characterization of a soluble epoxide hydrolase in chicken (2006), Poult. Sci., 85, 278-287.
[Cronin 2003] Cronin, A.; Mowbray, S.; Duerk, H.; Homburg, S.; Fleming, I.; Fisslthaler, B.; Oesch, F.; Arand, M. The N-terminal domain of mammalian soluble epoxide hydrolase is a phosphatase (2003), Proc. Natl. Acad. Sci. USA, 100, 1552-1557.
[Schmelzer 2005] Schmelzer, K.R.; Kubala, L.; Newman, J.W.; Kim, I.H.; Eiserich, J.P.; Hammock, B.D. Soluble epoxide hydrolase is a therapeutic target for acute inflammation (2005), Proc. Natl. Acad. Sci. USA, 102, 9772-9777.
[Newman 2005] Newman, J.W.; Morisseau, C.; Hammock, B.D. Epoxide hydrolases: their roles and interactions with lipid metabolism (2005), Prog. Lipid Res., 44, 1-51.
[Gomez 2006] Gomez, G.A.; Morisseau, C.; Hammock, B.D.; Christianson, D.W. Human soluble epoxide hydrolase: structural basis of inhibition by 4-(3-cyclohexylureido)-carboxylic acids (2006), Protein Sci., 15, 58-64.
[Draper 1999] Draper, A.J.; Hammock, B.D. Inhibition of soluble and microsomal epoxide hydrolase by zinc and other metals (1999), Toxicol. Sci., 52, 26-32.
[Enayetallah 2006c] Enayetallah, A.E.; French, R.A.; Grant, D.F. Distribution of soluble epoxide hydrolase, cytochrome P450 2C8, 2C9, and 2J2 in human malignant neoplasms (2006), J. Mol. Histol., 37, 133-141.
[Hwang 2008] Hwang, S.; Choi, C.Y.; Lee, E.Y. Enantioconvergent bioconversion of p-chlorostyrene oxide to (R)-p-chlorophenyl-1,2-ethandiol by the bacterial epoxide hydrolase of Caulobacter crescentus (2008), Biotechnol. Lett., 30, 1219-1225.
[Seubert 2006] Seubert, J.M.; Sinal, C.J.; Graves, J.; DeGraff, L.M.; Bradbury, J.A.; Lee, C.R.; Goralski, K.; Carey, M.A.; Luria, A.; Newman, J.W.; Hammock, B.D.; Falck, J.R.; Roberts, H.; Rockman, H.A.; Murphy, E.; Zeldin, D.C. Role of soluble epoxide hydrolase in postischemic recovery of heart contractile function (2006), Circ. Res., 99, 442-450.
[Chiappe 2007] Chiappe, C.; Leandri, E.; Hammock, B.D.; Morisseau, C. Effect of ionic liquids on epoxide hydrolase-catalyzed synthesis of chiral 1,2-diols (2007), Green Chem., 9, 162-168.
[Motoki 2008] Motoki, A.; Merkel, M.J.; Packwood, W.H.; Cao, Z.; Liu, L.; Iliff, J.; Alkayed, N.J.; Van Winkle, D.M. Soluble epoxide hydrolase inhibition and gene deletion are protective against myocardial ischemia-reperfusion injury in vivo (2008), Am. J. Physiol. Heart Circ. Physiol., 295, H2128-H2134.
[Decker 2009] Decker, M.; Arand, M.; Cronin, A. Mammalian epoxide hydrolases in xenobiotic metabolism and signalling (2009), Arch. Toxicol., 83, 297-318.
[Anandan 2009] Anandan, S.K.; Do, Z.N.; Webb, H.K.; Patel, D.V.; Gless, R.D. Non-urea functionality as the primary pharmacophore in soluble epoxide hydrolase inhibitors (2009), Bioorg. Med. Chem. Lett., 19, 1066-1070.
[Xie 2009] Xie, Y.; Liu, Y.; Gong, G.; Smith, D.H.; Yan, F.; Rinderspacher, A.; Feng, Y.; Zhu, Z.; Li, X.; Deng, S.X.; Branden, L.; Vidovi?, D.; Chung, C.; Schuerer, S.; Morisseau, C.; Hammock, B.D.; Landry, D.W. Discovery of potent non-urea inhibitors of soluble epoxide hydrolase (2009), Bioorg. Med. Chem. Lett., 19, 2354-2359.
[Liu 2009a] Liu, J.Y.; Tsai, H.J.; Hwang, S.H.; Jones, P.D.; Morisseau, C.; Hammock, B.D. Pharmacokinetic optimization of four soluble epoxide hydrolase inhibitors for use in a murine model of inflammation (2009), Br. J. Pharmacol., 156, 284-296.
[Parrish 2009] Parrish, A.R.; Chen, G.; Burghardt, R.C.; Watanabe, T.; Morisseau, C.; Hammock, B.D. Attenuation of cisplatin nephrotoxicity by inhibition of soluble epoxide hydrolase (2009), Cell Biol. Toxicol., 25, 217-225.
[Olearczyk 2009] Olearczyk, J.J.; Quigley, J.E.; Mitchell, B.C.; Yamamoto, T.; Kim, I.H.; Newman, J.W.; Luria, A.; Hammock, B.D.; Imig, J.D. Administration of a substituted adamantyl urea inhibitor of soluble epoxide hydrolase protects the kidney from damage in hypertensive Goto-Kakizaki rats (2009), Clin. Sci., 116, 61-70.
[Gross 2009] Gross, G.J.; Nithipatikom, K. Soluble epoxide hydrolase: a new target for cardioprotection (2009), Curr. Opin. Investig. Drugs, 10, 253-258.
[Burdon 2008] Burdon, K.P.; Lehtinen, A.B.; Langefeld, C.D.; Carr, J.J.; Rich, S.S.; Freedman, B.I.; Herrington, D.; Bowden, D.W. Genetic analysis of the soluble epoxide hydrolase gene, EPHX2, in subclinical cardiovascular disease in the Diabetes Heart Study (2008), Diab. Vasc. Dis. Res., 5, 128-134.
[Keserue 2008] Keserue, B.; Barbosa-Sicard, E.; Popp, R.; Fisslthaler, B.; Dietrich, A.; Gudermann, T.; Hammock, B.D.; Falck, J.R.; Weissmann, N.; Busse, R.; Fleming, I. Epoxyeicosatrienoic acids and the soluble epoxide hydrolase are determinants of pulmonary artery pressure and the acute hypoxic pulmonary vasoconstrictor response (2008), FASEB J., 22, 4306-4315.
[Li 2008] Li, J.; Carroll, M.A.; Chander, P.N.; Falck, J.R.; Sangras, B.; Stier, C.T. Soluble epoxide hydrolase inhibitor, AUDA, prevents early salt-sensitive hypertension (2008), Front. Biosci., 13, 3480-3487.
[EnayetAllah 2008] EnayetAllah, A.E.; Luria, A.; Luo, B.; Tsai, H.J.; Sura, P.; Hammock, B.D.; Grant, D.F. Opposite regulation of cholesterol levels by the phosphatase and hydrolase domains of soluble epoxide hydrolase (2008), J. Biol. Chem., 283, 36592-36598.
[Ulu 2008] Ulu, A.; Davis, B.B.; Tsai, H.J.; Kim, I.H.; Morisseau, C.; Inceoglu, B.; Fiehn, O.; Hammock, B.D.; Weiss, R.H. Soluble epoxide hydrolase inhibitors reduce the development of atherosclerosis in apolipoprotein e-knockout mouse model (2008), J. Cardiovasc. Pharmacol., 52, 314-323.
[Revermann 2009] Revermann, M.; Barbosa-Sicard, E.; Dony, E.; Schermuly, R.T.; Morisseau, C.; Geisslinger, G.; Fleming, I.; Hammock, B.D.; Brandes, R.P. Inhibition of the soluble epoxide hydrolase attenuates monocrotaline-induced pulmonary hypertension in rats (2009), J. Hypertens., 27, 322-331.
[Luo 2008] Luo, B.; Norris, C.; Bolstad, E.S.; Knecht, D.A.; Grant, D.F. Protein quaternary structure and expression levels contribute to peroxisomal-targeting-sequence-1-mediated peroxisomal import of human soluble epoxide hydrolase (2008), J. Mol. Biol., 380, 31-41.
[Cronin 2008] Cronin, A.; Homburg, S.; Duerk, H.; Richter, I.; Adamska, M.; Frere, F.; Arand, M. Insights into the catalytic mechanism of human sEH phosphatase by site-directed mutagenesis and LC-MS/MS analysis (2008), J. Mol. Biol., 383, 627-640.
[Rawal 2009] Rawal, S.; Morisseau, C.; Hammock, B.D.; Shivachar, A.C. Differential subcellular distribution and colocalization of the microsomal and soluble epoxide hydrolases in cultured neonatal rat brain cortical astrocytes (2009), J. Neurosci. Res., 87, 218-227.
[Fife 2008] Fife, K.L.; Liu, Y.; Schmelzer, K.R.; Tsai, H.J.; Kim, I.H.; Morisseau, C.; Hammock, B.D.; Kroetz, D.L. Inhibition of soluble epoxide hydrolase does not protect against endotoxin-mediated hepatic inflammation (2008), J. Pharmacol. Exp. Ther., 327, 707-715.
[Monti 2008] Monti, J.; Fischer, J.; Paskas, S.; Heinig, M.; Schulz, H.; Goesele, C.; Heuser, A.; Fischer, R.; Schmidt, C.; Schirdewan, A.; Gross, V.; Hummel, O.; Maatz, H.; Patone, G.; Saar, K.; Vingron, M.; Weldon, S.M.; Lindpaintner, K.; Hammock, B.D.; Rohde, K.; Dietz, R.; Cook, S.A.; Schunck, W.H.; Luft, F.C.; Hub, H.u.b.n. Soluble epoxide hydrolase is a susceptibility factor for heart failure in a rat model of human disease (2008), Nat. Genet., 40, 529-537.
[Morisseau 2008] Morisseau, C.; Hammock, B.D. Gerry Brooks and epoxide hydrolases: four decades to a pharmaceutical (2008), Pest Manag. Sci., 64, 594-609.
[Zhang 2008] Zhang, L.; Ding, H.; Yan, J.; Hui, R.; Wang, W.; Kissling, G.E.; Zeldin, D.C.; Wang, D.W. Genetic variation in cytochrome P450 2J2 and soluble epoxide hydrolase and risk of ischemic stroke in a Chinese population (2008), Pharmacogenet. Genomics, 18, 45-51.
[Inceoglu 2008] Inceoglu, B.; Jinks, S.L.; Ulu, A.; Hegedus, C.M.; Georgi, K.; Schmelzer, K.R.; Wagner, K.; Jones, P.D.; Morisseau, C.; Hammock, B.D. Soluble epoxide hydrolase and epoxyeicosatrienoic acids modulate two distinct analgesic pathways (2008), Proc. Natl. Acad. Sci. USA, 105, 18901-18906.
[Ai 2009] Ai, D.; Pang, W.; Li, N.; Xu, M.; Jones, P.D.; Yang, J.; Zhang, Y.; Chiamvimonvat, N.; Shyy, J.Y.; Hammock, B.D.; Zhu, Y. Soluble epoxide hydrolase plays an essential role in angiotensin II-induced cardiac hypertrophy (2009), Proc. Natl. Acad. Sci. USA, 106, 564-569.
[Gschwendtner 2008] Gschwendtner, A.; Ripke, S.; Freilinger, T.; Lichtner, P.; Mueller-Myhsok, B.; Wichmann, H.E.; Meitinger, T.; Dichgans, M. Genetic variation in soluble epoxide hydrolase (EPHX2) is associated with an increased risk of ischemic stroke in white Europeans (2008), Stroke, 39, 1593-1596.
[Lee 2008] Lee, S.H.; Lee, J.; Cha, R.; Park, M.H.; Ha, J.W.; Kim, S.; Kim, Y.S. Genetic variations in soluble epoxide hydrolase and graft function in kidney transplantation (2008), Transplant. Proc., 40, 1353-1356.
[Luria 2009] Luria, A.; Morisseau, C.; Tsai, H.J.; Yang, J.; Inceoglu, B.; De Taeye, B.; Watkins, S.M.; Wiest, M.M.; German, J.B.; Hammock, B.D. Alteration in plasma testosterone levels in male mice lacking soluble epoxide hydrolase (2009), Am. J. Physiol. Endocrinol. Metab., 297, E375-E383.
[Merkel 2010] Merkel, M.J.; Liu, L.; Cao, Z.; Packwood, W.; Young, J.; Alkayed, N.J.; Van Winkle, D.M. Inhibition of soluble epoxide hydrolase preserves cardiomyocytes: role of STAT3 signaling (2010), Am. J. Physiol. Heart Circ. Physiol., 298, H679-H687.
[Simpkins 2010] Simpkins, A.N.; Rudic, R.D.; Roy, S.; Tsai, H.J.; Hammock, B.D.; Imig, J.D. Soluble epoxide hydrolase inhibition modulates vascular remodeling (2010), Am. J. Physiol. Heart Circ. Physiol., 298, H795-H806.
[Manhiani 2009] Manhiani, M.; Quigley, J.E.; Knight, S.F.; Tasoobshirazi, S.; Moore, T.; Brands, M.W.; Hammock, B.D.; Imig, J.D. Soluble epoxide hydrolase gene deletion attenuates renal injury and inflammation with DOCA-salt hypertension (2009), Am. J. Physiol. Renal Physiol., 297, F740-F748.
[Zhang 2009a] Zhang, L.N.; Vincelette, J.; Cheng, Y.; Mehra, U.; Chen, D.; Anandan, S.K.; Gless, R.; Webb, H.K.; Wang, Y.X. Inhibition of soluble epoxide hydrolase attenuated atherosclerosis, abdominal aortic aneurysm formation, and dyslipidemia (2009), Arterioscler. Thromb. Vasc. Biol., 29, 1265-1270.
[Revermann 2010a] Revermann, M.; Schloss, M.; Barbosa-Sicard, E.; Mieth, A.; Liebner, S.; Morisseau, C.; Geisslinger, G.; Schermuly, R.T.; Fleming, I.; Hammock, B.D.; Brandes, R.P. Soluble epoxide hydrolase deficiency attenuates neointima formation in the femoral cuff model of hyperlipidemic mice (2010), Arterioscler. Thromb. Vasc. Biol., 30, 909-914.
[Liu 2010] Liu, J.Y.; Yang, J.; Inceoglu, B.; Qiu, H.; Ulu, A.; Hwang, S.H.; Chiamvimonvat, N.; Hammock, B.D. Inhibition of soluble epoxide hydrolase enhances the anti-inflammatory effects of aspirin and 5-lipoxygenase activation protein inhibitor in a murine model (2010), Biochem. Pharmacol., 79, 880-887.
[Oguro 2009a] Oguro, A.; Sakamoto, K.; Suzuki, S.; Imaoka, S. Contribution of hydrolase and phosphatase domains in soluble epoxide hydrolase to vascular endothelial growth factor expression and cell growth (2009), Biol. Pharm. Bull., 32, 1962-1967.
[Shen 2009a] Shen, H.C.; Ding, F.X.; Wang, S.; Xu, S.; Chen, H.S.; Tong, X.; Tong, V.; Mitra, K.; Kumar, S.; Zhang, X.; Chen, Y.; Zhou, G.; Pai, L.Y.; Alonso-Galicia, M.; Chen, X.; Zhang, B.; Tata, J.R.; Berger, J.P.; Colletti, S.L. Discovery of spirocyclic secondary amine-derived tertiary ureas as highly potent, selective and bioavailable soluble epoxide hydrolase inhibitors (2009), Bioorg. Med. Chem. Lett., 19, 3398-3404.
[Bianco 2009] Bianco, R.A.; Agassandian, K.; Cassell, M.D.; Spector, A.A.; Sigmund, C.D. Characterization of transgenic mice with neuron-specific expression of soluble epoxide hydrolase (2009), Brain Res., 1291, 60-72.
[Qiu 2011] Qiu, H.; Li, N.; Liu, J.Y.; Harris, T.R.; Hammock, B.D.; Chiamvimonvat, N. Soluble epoxide hydrolase inhibitors and heart failure (2011), Cardiovasc. Ther., 29, 99-111.
[Marino 2009] Marino, J.P. Soluble epoxide hydrolase, a target with multiple opportunities for cardiovascular drug discovery (2009), Curr. Top. Med. Chem., 9, 452-463.
[Iliff 2009] Iliff, J.J.; Alkayed, N.J. Soluble epoxide hydrolase inhibition: targeting multiple mechanisms of ischemic brain injury with a single agent (2009), Future Neurol., 4, 179-199.
[Deng 2010] Deng, Y.; Theken, K.N.; Lee, C.R. Cytochrome P450 epoxygenases, soluble epoxide hydrolase, and the regulation of cardiovascular inflammation (2010), J. Mol. Cell. Cardiol., 48, 331-341.
[Imig 2009] Imig, J.D.; Hammock, B.D. Soluble epoxide hydrolase as a therapeutic target for cardiovascular diseases (2009), Nat. Rev. Drug Discov., 8, 794-805.
[Nayeem 2010] Nayeem, M.A.; Zeldin, D.C.; Boegehold, M.A.; Morisseau, C.; Marowsky, A.; Ponnoth, D.S.; Roush, K.P.; Falck, J.R. Modulation by salt intake of the vascular response mediated through adenosine A(2A) receptor: role of CYP epoxygenase and soluble epoxide hydrolase (2010), Am. J. Physiol. Regul. Integr. Comp. Physiol., 299, R325-R333.
[Zhang 2010] Zhang, D.; Ai, D.; Tanaka, H.; Hammock, B.D.; Zhu, Y. DNA methylation of the promoter of soluble epoxide hydrolase silences its expression by an SP-1-dependent mechanism (2010), Biochim. Biophys. Acta, 1799, 659-667.
[Cronin 2011] Cronin, A.; Decker, M.; Arand, M. Mammalian soluble epoxide hydrolase is identical to liver hepoxilin hydrolase (2011), J. Lipid Res., 52, 712-719.
[Nayeem 2011] Nayeem, M.A.; Zeldin, D.C.; Boegehold, M.A.; Falck, J.R. Salt modulates vascular response through adenosine A(2A) receptor in eNOS-null mice: role of CYP450 epoxygenase and soluble epoxide hydrolase (2011), Mol. Cell. Biochem., 350, 101-111.
[De Taeye 2010] De Taeye, B.; Morisseau, C.; Coyle, J.; Covington, J.; Luria, A.; Yang, J.; Murphy, S.; Friedman, D.; Hammock, B.; Vaughan, D. Expression and regulation of soluble epoxide hydrolase in adipose tissue (2010), Obesity (Silver Spring), 18, 489-498.
[Wang 2013] Wang, Q.; Pang, W.; Cui, Z.; Shi, J.; Liu, Y.; Liu, B.; Zhou, Y.; Guan, Y.; Hammock, B.D.; Wang, Y.; Zhu, Y. Upregulation of soluble epoxide hydrolase in proximal tubular cells mediated proteinuria-induced renal damage (2013), Am. J. Physiol. Renal Physiol., 304, F168-F176.
[Woo 2012a] Woo, M.; Kim, H.; Lee, E. Development and characterization of recombinant whole cells expressing the soluble epoxide hydrolase of Danio rerio and its variant for enantioselective resolution of racemic styrene oxides (2012), J. Indust. Eng. Chem., 18, 384-391.
[Lee 2012] Lee, J.P.; Yang, S.H.; Lee, H.Y.; Kim, B.; Cho, J.Y.; Paik, J.H.; Oh, Y.J.; Kim, D.K.; Lim, C.S.; Kim, Y.S. Soluble epoxide hydrolase activity determines the severity of ischemia-reperfusion injury in kidney (2012), PLoS ONE, 7, e37075.
[Lee 2017] Lee, K.S.; Henriksen, N.M.; Ng, C.J.; Yang, J.; Jia, W.; Morisseau, C.; Andaya, A.; Gilson, M.K.; Hammock, B.D. Probing the orientation of inhibitor and epoxy-eicosatrienoic acid binding in the active site of soluble epoxide hydrolase (2017), Arch. Biochem. Biophys., 613, 1-11 .
[Yamanashi 2018] Yamanashi, H.; Boeglin, W.E.; Morisseau, C.; Davis, R.W.; Sulikowski, G.A.; Hammock, B.D.; Brash, A.R. Catalytic activities of mammalian epoxide hydrolases with cis and trans fatty acid epoxides relevant to skin barrier function (2018), J. Lipid Res., 59, 684-695 .
[Abis 2019] Abis, G.; Charles, R.L.; Eaton, P.; Conte, M.R. Expression, purification, and characterisation of human soluble epoxide hydrolase (hsEH) and of its functional C-terminal domain (2019), Protein Expr. Purif., 153, 105-113 .